Pathway: L-valine biosynthesis
Organism: Paracoccus denitrificans (strain Pd 1222)

Class: Amino-acid biosynthesis

Sub-pathway: L-valine from pyruvate
Step 2 of 4: Ketol-acid reductoisomerase (NADP(+)), gene ilvC (Pden_1760), UniProt A1B2W3, EC 1.1.1.86
  (2R)-2,3-dihydroxy-3-methylbutanoate + NADP(+) = (2S)-2-acetolactate + NADPH + H(+) [RHEA:22068]
  (2R,3R)-2,3-dihydroxy-3-methylpentanoate + NADP(+) = (S)-2-ethyl-2-hydroxy-3-oxobutanoate + NADPH + H(+) [RHEA:13493]
  Cofactors: Mg(2+)
  Function: Involved in the biosynthesis of branched-chain amino acids (BCAA). Catalyzes an alkyl-migration followed by a ketol-acid reduction of (S)-2-acetolactate (S2AL) to yield (R)-2,3-dihydroxy-isovalerate. In the isomerase reaction, S2AL is rearranged via a Mg-dependent methyl migration to produce 3-hydroxy-3-methyl-2-ketobutyrate (HMKB). In the reductase reaction, this 2-ketoacid undergoes a metal-dependent reduction by NADPH to yield (R)-2,3-dihydroxy-isovalerate.
  Evidence for the pathway: by sequence model
Step 3 of 4: Dihydroxy-acid dehydratase, gene ilvD (Pden_2933), UniProt A1B673, EC 4.2.1.9
  (2R)-2,3-dihydroxy-3-methylbutanoate => 3-methyl-2-oxobutanoate + H2O [RHEA:24809]
  (2R,3R)-2,3-dihydroxy-3-methylpentanoate => (S)-3-methyl-2-oxopentanoate + H2O [RHEA:27694]
  Cofactors: [2Fe-2S] cluster, Mg(2+)
  Function: Functions in the biosynthesis of branched-chain amino acids. Catalyzes the dehydration of (2R,3R)-2,3-dihydroxy-3-methylpentanoate (2,3-dihydroxy-3-methylvalerate) into 2-oxo-3-methylpentanoate (2-oxo-3-methylvalerate) and of (2R)-2,3-dihydroxy-3-methylbutanoate (2,3-dihydroxyisovalerate) into 2-oxo-3-methylbutanoate (2-oxoisovalerate), the penultimate precursor to L-isoleucine and L-valine, respectively.
  Evidence for the pathway: by sequence model
